# hhp2

Organism: Schizosaccharomyces pombe
Source: Gene Ontology annotations (PomBase)

Targets (6):
- rec8 (SPBC29A10.14), meiotic cohesin complex kleisin subunit Rec8: target of protein serine/threonine kinase activity, direct assay, during or as part of meiotic sister chromatid arm separation, PMID 20383139
- sid4 (SPBC244.01c), SIN component scaffold protein Sid4: target of protein serine/threonine kinase activity, experiment, during or as part of negative regulation of septation initiation signaling, PMID 24055157
- hhp2 (SPAC23C4.12), serine/threonine protein kinase (CK1 family) Hhp2: target of protein serine/threonine kinase activity, direct assay, PMID 24327658; target of protein serine/threonine kinase activity, direct assay, during or as part of mitotic M phase, PMID 41354344; target of protein tyrosine kinase activity, direct assay, PMID 7803855
- cnp3 (SPBC1861.01c), centromere protein: target of protein serine/threonine kinase activity, direct assay, PMID 24327658
- sre1 (SPBC19C2.09), transcription factor Sre1: target of protein serine/threonine kinase activity, direct assay, PMID 24327658
- rec11 (SPCC4E9.01c), meiotic cohesin complex STAG protein Rec11: target of protein serine/threonine kinase activity, direct assay, during or as part of meiotic prophase I, regulation of linear element assembly, PMID 25579976; target of protein serine/threonine kinase activity, mutant phenotype, PMID 25993311

Regulator gene: SPAC23C4.12, serine/threonine protein kinase (CK1 family) Hhp2
